A KEGG ortholog group

Reactions catalysed:
3-Hydroxy-2-methylpyridine-4,5-dicarboxylate + NADH + H+ <=> 2-Methyl-3-hydroxy-5-formylpyridine-4-carboxylate + H2O + NAD+ (R04524)

Pathways:
Vitamin B6 metabolism (map00750)
Microbial metabolism in diverse environments (map01120)

Functional classification:
Enzymes > 1. Oxidoreductases > 1.2  Acting on the aldehyde or oxo group of donors > 1.2.1  With NAD+ or NADP+ as acceptor > 1.2.1.100  this ortholog

Name of this ortholog: 5-formyl-3-hydroxy-2-methylpyridine 4-carboxylic acid 5-dehydrogenase
KEGG ortholog K18612
EC: 1.2.1.100

Cross-references:
COG: COG1250

References:
Yokochi N et al. Gene identification and characterization of 5-formyl-3-hydroxy-2-methylpyridine 4-carboxylic acid 5-dehydrogenase, an NAD+-dependent dismutase. J Biochem 145:493-503 (2009) doi:10.1093/jb/mvp007
